An enzyme class
Reactions measured:
- NAD+ + Cortisol <-> NADH + H+ + Cortisone
- NADP+ + Cortisol <-> H+ + NADPH + Cortisone
- NADP+ + 11beta-Hydroxysteroid <-> H+ + NADPH + 11-Oxosteroid
- NAD+ + Corticosterone <-> NADH + H+ + 11-Dehydrocorticosterone
- NADP+ + Corticosterone <-> H+ + NADPH + 11-Dehydrocorticosterone
- NAD+ + 11beta-Hydroxyandrost-4-ene-3,17-dione <-> NADH + H+ + Adrenosterone
- NADP+ + 11beta-Hydroxyandrost-4-ene-3,17-dione <-> H+ + NADPH + Adrenosterone
- NAD+ + Tetrahydrocorticosterone <-> NADH + H+ + 3alpha,21-Dihydroxy-5beta-pregnane-11,20-dione
- NADP+ + Tetrahydrocorticosterone <-> H+ + NADPH + 3alpha,21-Dihydroxy-5beta-pregnane-11,20-dione
- NADP+ + 7alpha-Hydroxycholesterol <-> H+ + NADPH + 7-Ketocholesterol
- H+ + NADPH + 7-Ketocholesterol <-> NADP+ + 7-Hydroxycholesterol
- NADP+ + 7beta-Hydroxycholesterol <-> H+ + NADPH + 7-Ketocholesterol
- NADP+ + Cholesterol <-> H+ + NADPH + 5-Cholesten-3-one
- H+ + NADPH + 3-Oxo-5beta-cholanate <-> NADP+ + 3alpha-Hydroxy-5beta-cholanate
- NADP+ + Chenodeoxycholate <-> H+ + NADPH + 3alpha-Hydroxy-7-oxo-5beta-cholanate
- NADP+ + 3alpha,12alpha-Dihydroxy-7-oxo-5beta-cholanate <-> Unknown + H+ + NADPH
- NADP+ + 11-Dehydrocorticosterone <-> Unknown + H+ + NADPH
- NADP+ + 3beta-Hydroxyandrost-5-en-17-one <-> H+ + NADPH + Androst-5-ene-3,17-dione

EC 1.1.1.146, 11beta-hydroxysteroid dehydrogenase (SABIO-RK enzyme)
Other names: 11beta-hydroxysteroid:NADP+ 11-oxidoreductase; corticosteroid 11beta-dehydrogenase; beta-hydroxysteroid dehydrogenase; 11beta-hydroxy steroid dehydrogenase; corticosteroid 11-reductase; dehydrogenase, 11beta-hydroxy steroid
Class: Oxidoreductases > Acting on the CH-OH group of donors > With NAD(+) or NADP(+) as acceptor